Acetylcysteine
Homo, Comparative Toxicogenomics Database, MeSH D000111

Interactions in context:
- Acetylcysteine inhibits the reaction [Dinitrochlorobenzene results in increased expression of CD86 protein] (PMID 21628959)
- Acetylcysteine inhibits the reaction [Eugenol results in increased expression of CD86 protein] (PMID 21628959)
- Acetylcysteine inhibits the reaction [phenylacetaldehyde results in increased expression of CD86 protein] (PMID 21628959)
- Acetylcysteine inhibits the reaction [Sulindac promotes the reaction [Bortezomib results in increased phosphorylation of H2AX protein]] (PMID 16033843)
- Acetylcysteine inhibits the reaction [Dinitrochlorobenzene results in increased expression of ICAM1 protein] (PMID 21628959)
- Acetylcysteine inhibits the reaction [Eugenol results in increased expression of ICAM1 protein] (PMID 21628959)
- Acetylcysteine inhibits the reaction [phenylacetaldehyde results in increased expression of ICAM1 protein] (PMID 21628959)

Effects on cell and tissue processes:
- Acetylcysteine inhibits the reaction [Sulindac promotes the reaction [Bortezomib results in increased response to oxidative stress]], in Colon, Cell Line, Tumor (PMID 16033843)
